MNXR100371: Glycine exchange

Reaction: glycine [side 1] = glycine [side 2]
Mass and charge balanced. Transport between compartments.
Compounds:
- glycine (MNXM29; chebi:57305), C2H5NO2, charge 0, SMILES [NH3+]CC(=O)[O-]

The same reaction in each source database:
- BiGG EX_gly_e (Glycine exchange): Glycine [model boundary] = Glycine [extracellular]
- BiGG GLYitr: Glycine [cytosol] = Glycine [endoplasmic reticulum]
- BiGG GLYt (Glycinetransport viafacilitatediffusion): Glycine [cytosol] = Glycine [extracellular]
- BiGG GLYtc (Glycinetransport viafacilitateddiffusion): Glycine [cytosol] = Glycine [chloroplast]
- BiGG GLYtex (Glycine transport via diffusion (extracellular to periplasm)): Glycine [periplasm] = Glycine [extracellular]
- BiGG GLYtm (Glycine passive transport to mitochondria): Glycine [mitochondrion] = Glycine [cytosol]
- BiGG GLYtp (Glycine passive transport to peroxisome): Glycine [peroxisome] = Glycine [cytosol]
- BiGG GLYtpp (Glycine transport via facillitated diffusion): Glycine [periplasm] = Glycine [cytosol]
- BiGG SK_gly_c (Sink gly): Glycine [model boundary] = Glycine [cytosol]
- MetaCyc TRANS-RXN0-537: glycine [outside] <=> glycine [inside]
- Rhea 70715: glycine(in) = glycine(out)
- SABIO-RK 13462: Glycine [inside] <=> Glycine [outside]
- ModelSEED rxn05218 (TRANS-RXNBWI-115362.ce.maizeexp.GLY_GLY; EX_gly_e; Glycine transport via diffusion; Glycine transporter; R_TCX1; Transport of glycine): Glycine [outside] = Glycine [inside]
- ModelSEED rxn08662 (Glycine transport via diffusion (extracellular to periplasm); EX_gly_e; GLYtex; Glycine transport via diffusion; Glycine transporter; R_TCX1; Transport of glycine): Glycine [inside] = Glycine [outside]
- ModelSEED rxn13111 (Transport of glycine, mitochondrial; EX_gly_e; Glycine transport via diffusion; Glycine transporter; R_TCX1; Transport of glycine; U117): Glycine [outside] = Glycine [inside]
- ModelSEED rxn31188 (R_TCX1; EX_gly_e; Glycine transport via diffusion; Glycine transporter; Transport of glycine): Glycine [inside] = Glycine [outside]
- VMH GLYitr: Glycine [endoplasmic reticulum] => Glycine [cytosol]
- VMH GLYtex: Glycine [extracellular] => Glycine [periplasm]
- VMH GLYtm: Glycine [cytosol] => Glycine [mitochondrion]
- VMH GLYtp: Glycine [cytosol] => Glycine [peroxisome]
